mono-(2-ethylhexyl)phthalate (part 2 of 5)
Homo sapiens, Comparative Toxicogenomics Database, MeSH C016599

- [Dexamethasone co-treated with mono-(2-ethylhexyl)phthalate] results in increased activity of CYP3A4 protein (PMID 18332045)
- [Diethylhexyl Phthalate results in increased abundance of mono-(2-ethylhexyl)phthalate] which results in increased methylation of DAB2IP gene (PMID 33872906)
- [Diethylhexyl Phthalate results in increased abundance of mono-(2-ethylhexyl)phthalate] which results in increased methylation of DACT2 gene (PMID 33872906)
- [Diethylhexyl Phthalate results in increased abundance of mono-(2-ethylhexyl)phthalate] which results in increased methylation of DAXX gene (PMID 33872906)
- [Diethylhexyl Phthalate results in increased abundance of mono-(2-ethylhexyl)phthalate] which results in decreased methylation of DBN1 promoter (PMID 33872906)
- [mono(2-ethyl-5-hydroxyhexyl) phthalate co-treated with mono-(2-ethylhexyl)phthalate co-treated with mono(2-ethyl-5-oxohexyl)phthalate co-treated with 2-ethyl-5-carboxypentyl phthalate co-treated with mono-isobutyl phthalate co-treated with mono-benzyl phthalate co-treated with monoethyl phthalate co-treated with monobutyl phthalate] affects the expression of DCAKD mRNA (PMID 37160244)
- [Diethylhexyl Phthalate results in increased abundance of mono-(2-ethylhexyl)phthalate] which results in decreased methylation of DDRGK1 promoter (PMID 33872906)
- [monoethyl phthalate co-treated with mono-(2-ethylhexyl)phthalate co-treated with monobutyl phthalate co-treated with mono-isobutyl phthalate co-treated with monoisononylphthalate co-treated with mono-benzyl phthalate] results in increased expression of DICER1 mRNA (PMID 35861251)
- mono-(2-ethylhexyl)phthalate results in decreased expression of and results in decreased methylation of DIO3 mRNA (PMID 36314267)
- [mono-(2-ethylhexyl)phthalate co-treated with Carbonyl Cyanide m-Chlorophenyl Hydrazone] affects the phosphorylation of DNM1L protein (PMID 33161305)
- [monoethyl phthalate co-treated with mono-(2-ethylhexyl)phthalate co-treated with monobutyl phthalate co-treated with mono-isobutyl phthalate co-treated with monoisononylphthalate co-treated with mono-benzyl phthalate] affects the expression of DNMT1 mRNA (PMID 35861251)
- [monoethyl phthalate co-treated with mono-(2-ethylhexyl)phthalate co-treated with monobutyl phthalate co-treated with mono-isobutyl phthalate co-treated with monoisononylphthalate co-treated with mono-benzyl phthalate] results in increased expression of DNMT1 mRNA (PMID 35861251)
- [Diethylhexyl Phthalate results in increased abundance of mono-(2-ethylhexyl)phthalate] which results in increased methylation of DORIP1 gene (PMID 33872906)
- [Diethylhexyl Phthalate results in increased abundance of mono-(2-ethylhexyl)phthalate] which results in increased methylation of DPYSL2 gene (PMID 33872906)
- [Diethylhexyl Phthalate results in increased abundance of mono-(2-ethylhexyl)phthalate] which results in decreased methylation of DRG1 promoter (PMID 33872906)
- [monoethyl phthalate co-treated with mono-(2-ethylhexyl)phthalate co-treated with monobutyl phthalate co-treated with mono-isobutyl phthalate co-treated with monoisononylphthalate co-treated with mono-benzyl phthalate] results in increased expression of DROSHA mRNA (PMID 35861251)
- [Diethylhexyl Phthalate results in increased abundance of mono-(2-ethylhexyl)phthalate] which results in increased methylation of DSE gene (PMID 33872906)
- [Diethylhexyl Phthalate results in increased abundance of mono-(2-ethylhexyl)phthalate] which results in decreased methylation of DUSP10 5' UTR (PMID 33872906)
- [Diethylhexyl Phthalate results in increased abundance of mono-(2-ethylhexyl)phthalate] which results in increased methylation of DUSP4 gene (PMID 33872906)
- [Diethylhexyl Phthalate results in increased abundance of mono-(2-ethylhexyl)phthalate] which results in increased methylation of E2F7 gene (PMID 33872906)
- [Diethylhexyl Phthalate results in increased abundance of mono-(2-ethylhexyl)phthalate] which results in increased methylation of EFNA3 gene (PMID 33872906)
- [Diethylhexyl Phthalate results in increased abundance of mono-(2-ethylhexyl)phthalate] which results in increased methylation of EGFLAM gene (PMID 33872906)
- 4-phenylbutyric acid inhibits the reaction [mono-(2-ethylhexyl)phthalate results in increased expression of EIF2AK3 protein modified form] (PMID 36005737)
- mono-(2-ethylhexyl)phthalate inhibits the reaction [4-phenylbutyric acid results in decreased expression of EIF2AK3 protein modified form] (PMID 36005737)
- [Diethylhexyl Phthalate results in increased abundance of mono-(2-ethylhexyl)phthalate] which results in decreased methylation of EIF4A1 promoter (PMID 33872906)
- [Diethylhexyl Phthalate results in increased abundance of mono-(2-ethylhexyl)phthalate] which results in decreased methylation of ELFN2 gene (PMID 33872906)
- [Diethylhexyl Phthalate results in increased abundance of mono-(2-ethylhexyl)phthalate] which results in decreased methylation of EMC6 5' UTR (PMID 33872906)
- [Diethylhexyl Phthalate results in increased abundance of mono-(2-ethylhexyl)phthalate] which results in decreased methylation of ENO1 5' UTR (PMID 33872906)
- mono-(2-ethylhexyl)phthalate promotes the reaction [PPARA protein binds to EP300 protein] (PMID 20123618)
- [Diethylhexyl Phthalate results in increased abundance of mono-(2-ethylhexyl)phthalate] which results in decreased methylation of EPHB6 5' UTR (PMID 33872906)
- [Diethylhexyl Phthalate results in increased abundance of mono-(2-ethylhexyl)phthalate] which results in decreased methylation of EPHX3 promoter (PMID 33872906)
- [Diethylhexyl Phthalate results in increased abundance of mono-(2-ethylhexyl)phthalate] which results in increased methylation of EPRS gene (PMID 33872906)
- [Diethylhexyl Phthalate results in increased abundance of mono-(2-ethylhexyl)phthalate] which results in decreased methylation of ERICH1 promoter (PMID 33872906)
- ESR1 protein affects the reaction [mono-(2-ethylhexyl)phthalate affects the expression of ESR1 mRNA] (PMID 33631300, 33631300)
- ESR1 protein affects the reaction [mono-(2-ethylhexyl)phthalate affects the expression of MMP2 mRNA] (PMID 33631300)
- ESR1 protein affects the reaction [mono-(2-ethylhexyl)phthalate affects the expression of MMP9 mRNA] (PMID 33631300)
- ESR1 protein affects the reaction [mono-(2-ethylhexyl)phthalate affects the expression of TIMP2 mRNA] (PMID 33631300)
- ESR1 protein affects the reaction [mono-(2-ethylhexyl)phthalate results in increased expression of PCNA mRNA] (PMID 33631300)
- mono-(2-ethylhexyl)phthalate binds to and results in increased activity of ESR1 protein (PMID 33049310)
- mono-(2-ethylhexyl)phthalate inhibits the reaction [Estradiol results in increased expression of ESR1 protein] (PMID 31771930)
- [monoethyl phthalate co-treated with mono-(2-ethylhexyl)phthalate co-treated with monobutyl phthalate co-treated with mono-isobutyl phthalate co-treated with monoisononylphthalate co-treated with mono-benzyl phthalate] affects the expression of ESR1 mRNA (PMID 35861251)
- mono-(2-ethylhexyl)phthalate binds to and results in increased activity of ESR2 protein (PMID 33049310)
- [Diethylhexyl Phthalate results in increased abundance of mono-(2-ethylhexyl)phthalate] which results in decreased methylation of EWSR1 promoter (PMID 33872906)
- [mono(2-ethyl-5-hydroxyhexyl) phthalate co-treated with mono-(2-ethylhexyl)phthalate co-treated with mono(2-ethyl-5-oxohexyl)phthalate co-treated with 2-ethyl-5-carboxypentyl phthalate co-treated with mono-isobutyl phthalate co-treated with mono-benzyl phthalate co-treated with monobutyl phthalate metabolite co-treated with monoethyl phthalate co-treated with monobutyl phthalate] affects the expression of EXOSC1 mRNA (PMID 38992643)
- [Diethylhexyl Phthalate results in increased abundance of mono-(2-ethylhexyl)phthalate] which results in decreased methylation of EXT2 promoter (PMID 33872906)
- [Diethylhexyl Phthalate results in increased abundance of mono-(2-ethylhexyl)phthalate] which results in increased methylation of FBXO32 gene (PMID 33872906)
- [Diethylhexyl Phthalate results in increased abundance of mono-(2-ethylhexyl)phthalate] which results in increased methylation of FCGRT gene (PMID 33872906)
- [Diethylhexyl Phthalate results in increased abundance of mono-(2-ethylhexyl)phthalate] which results in increased methylation of FCHO1 gene (PMID 33872906)
- [Diethylhexyl Phthalate results in increased abundance of mono-(2-ethylhexyl)phthalate] which results in decreased methylation of FEM1A promoter (PMID 33872906)
- [Diethylhexyl Phthalate results in increased abundance of mono-(2-ethylhexyl)phthalate] which results in increased methylation of FGF9 3' UTR (PMID 33872906)
- [FLG gene polymorphism affects the susceptibility to Diethylhexyl Phthalate] which affects the abundance of mono-(2-ethylhexyl)phthalate (PMID 24380925)
- [Diethylhexyl Phthalate results in increased abundance of mono-(2-ethylhexyl)phthalate] which results in increased methylation of FOXA1 gene (PMID 33872906)
- FOXO3 protein promotes the reaction [mono-(2-ethylhexyl)phthalate results in increased expression of NOL3 mRNA] (PMID 33029813)
- FOXO3 protein promotes the reaction [mono-(2-ethylhexyl)phthalate results in increased expression of NOL3 protein] (PMID 33029813)
- FOXO3 protein promotes the reaction [mono-(2-ethylhexyl)phthalate results in increased expression of SOD2 mRNA] (PMID 33029813)
- FOXO3 protein promotes the reaction [mono-(2-ethylhexyl)phthalate results in increased expression of SOD2 protein] (PMID 33029813)
- mono-(2-ethylhexyl)phthalate results in increased expression of and results in decreased phosphorylation of and affects the localization of FOXO3 protein (PMID 33029813)
- [Diethylhexyl Phthalate results in increased abundance of mono-(2-ethylhexyl)phthalate] which results in decreased methylation of FOXP4 promoter (PMID 33872906)
- mono-(2-ethylhexyl)phthalate inhibits the reaction [FSHB protein results in increased abundance of Estradiol] (PMID 19501113)
- [Diethylhexyl Phthalate results in increased abundance of mono-(2-ethylhexyl)phthalate] which results in decreased methylation of FSTL4 promoter (PMID 33872906)
- [Diethylhexyl Phthalate results in increased abundance of mono-(2-ethylhexyl)phthalate] which results in increased methylation of FTCDNL1 gene (PMID 33872906)
- [Diethylhexyl Phthalate results in increased abundance of mono-(2-ethylhexyl)phthalate] which results in decreased methylation of FUT9 5' UTR (PMID 33872906)
- [Diethylhexyl Phthalate results in increased abundance of mono-(2-ethylhexyl)phthalate] which results in increased methylation of GAL3ST2 gene (PMID 33872906)
- [Diethylhexyl Phthalate results in increased abundance of mono-(2-ethylhexyl)phthalate] which results in decreased methylation of GATA2 5' UTR (PMID 33872906)
- [Diethylhexyl Phthalate results in increased abundance of mono-(2-ethylhexyl)phthalate] which results in decreased methylation of GGA2 promoter (PMID 33872906)
- [Diethylhexyl Phthalate results in increased abundance of mono-(2-ethylhexyl)phthalate] which results in decreased methylation of GLRB promoter (PMID 33872906)
- [Diethylhexyl Phthalate results in increased abundance of mono-(2-ethylhexyl)phthalate] which results in increased methylation of GLRX3 gene (PMID 33872906)
- [mono(2-ethyl-5-hydroxyhexyl) phthalate co-treated with mono-(2-ethylhexyl)phthalate co-treated with mono(2-ethyl-5-oxohexyl)phthalate co-treated with 2-ethyl-5-carboxypentyl phthalate co-treated with mono-isobutyl phthalate co-treated with mono-benzyl phthalate co-treated with monobutyl phthalate metabolite co-treated with monoethyl phthalate co-treated with monobutyl phthalate] results in decreased expression of GORASP2 mRNA (PMID 38992643)
- [Diethylhexyl Phthalate results in increased abundance of mono-(2-ethylhexyl)phthalate] which results in decreased methylation of GPR85 promoter (PMID 33872906)
- zinc protoporphyrin inhibits the reaction [mono-(2-ethylhexyl)phthalate results in decreased expression of GPX1 protein] (PMID 36696656)
- RSL3 compound promotes the reaction [mono-(2-ethylhexyl)phthalate results in decreased expression of GPX4 protein] (PMID 36438553)
- zinc protoporphyrin inhibits the reaction [mono-(2-ethylhexyl)phthalate results in decreased expression of GPX4 protein] (PMID 36696656)
- [mono-(2-ethylhexyl)phthalate results in decreased activity of INS protein] which results in decreased phosphorylation of GSK3B protein (PMID 31228551)
- RBP4 protein promotes the reaction [[mono-(2-ethylhexyl)phthalate results in decreased activity of INS protein] which results in decreased phosphorylation of GSK3B protein] (PMID 31228551)
- RBP4 protein promotes the reaction [mono-(2-ethylhexyl)phthalate results in decreased phosphorylation of GSK3B protein] (PMID 31228551)
- [Diethylhexyl Phthalate results in increased abundance of mono-(2-ethylhexyl)phthalate] which results in increased methylation of HABP2 gene (PMID 33872906)
- [Diethylhexyl Phthalate results in increased abundance of mono-(2-ethylhexyl)phthalate] which results in decreased methylation of HBM promoter (PMID 33872906)
- [bisphenol A co-treated with mono-(2-ethylhexyl)phthalate] results in increased expression of HDAC6 protein (PMID 34910997)
- HDAC6 protein affects the reaction [[bisphenol A co-treated with mono-(2-ethylhexyl)phthalate] results in decreased expression of PTEN protein] (PMID 34910997)
- HDAC6 protein affects the reaction [[bisphenol A co-treated with mono-(2-ethylhexyl)phthalate] results in increased expression of MYC protein] (PMID 34910997)
- [mono-(2-ethylhexyl)phthalate co-treated with bisphenol A] inhibits the reaction [HDAC6 protein affects the phosphorylation of MAPK1 protein] (PMID 34910997)
- [mono-(2-ethylhexyl)phthalate co-treated with bisphenol A] inhibits the reaction [HDAC6 protein affects the phosphorylation of MAPK3 protein] (PMID 34910997)
- tubastatin A inhibits the reaction [[bisphenol A co-treated with mono-(2-ethylhexyl)phthalate] results in increased expression of HDAC6 protein] (PMID 34910997)
- [Diethylhexyl Phthalate results in increased abundance of mono-(2-ethylhexyl)phthalate] which results in increased methylation of HEBP1 gene (PMID 33872906)
- [Diethylhexyl Phthalate results in increased abundance of mono-(2-ethylhexyl)phthalate] which results in decreased methylation of HIVEP3 promoter (PMID 33872906)
- [Diethylhexyl Phthalate results in increased abundance of mono-(2-ethylhexyl)phthalate] which results in increased methylation of HLA-B gene (PMID 33872906)
- [Diethylhexyl Phthalate results in increased abundance of mono-(2-ethylhexyl)phthalate] which results in increased methylation of HLA-C gene (PMID 33872906)
- [Diethylhexyl Phthalate results in increased abundance of mono-(2-ethylhexyl)phthalate] which results in increased methylation of HLA-DQB2 gene (PMID 33872906)
- zinc protoporphyrin inhibits the reaction [mono-(2-ethylhexyl)phthalate results in increased expression of HMOX1 protein] (PMID 36696656)
- [Diethylhexyl Phthalate results in increased abundance of mono-(2-ethylhexyl)phthalate] which results in increased methylation of HOTAIR gene (PMID 33872906)
- [Diethylhexyl Phthalate results in increased abundance of mono-(2-ethylhexyl)phthalate] which results in increased methylation of HS3ST4 gene (PMID 33872906)
- [Diethylhexyl Phthalate results in increased abundance of mono-(2-ethylhexyl)phthalate] which results in decreased methylation of HSD3B7 promoter (PMID 33872906)
- [Diethylhexyl Phthalate results in increased abundance of mono-(2-ethylhexyl)phthalate] which results in decreased methylation of HSPA13 5' UTR (PMID 33872906)
- mono-(2-ethylhexyl)phthalate inhibits the reaction [4-phenylbutyric acid results in decreased expression of HSPA5 protein] (PMID 36005737)
- [mono-(2-ethylhexyl)phthalate co-treated with Carbonyl Cyanide m-Chlorophenyl Hydrazone] results in decreased expression of HSPD1 protein (PMID 33161305)
- [Diethylhexyl Phthalate results in increased abundance of mono-(2-ethylhexyl)phthalate] which results in increased methylation of IFFO1 gene (PMID 33872906)
- [mono(2-ethyl-5-hydroxyhexyl) phthalate co-treated with mono-(2-ethylhexyl)phthalate co-treated with mono(2-ethyl-5-oxohexyl)phthalate co-treated with 2-ethyl-5-carboxypentyl phthalate co-treated with mono-isobutyl phthalate co-treated with mono-benzyl phthalate co-treated with monoethyl phthalate co-treated with monobutyl phthalate] affects the expression of IFI6 mRNA (PMID 37160244)
- [Diethylhexyl Phthalate results in increased abundance of mono-(2-ethylhexyl)phthalate] which results in increased methylation of IFNA2 gene (PMID 33872906)
- 2-chloro-5-nitrobenzanilide inhibits the reaction [mono-(2-ethylhexyl)phthalate results in increased expression of IFNL1 mRNA] (PMID 37611859)
- 5'-methylthioadenosine inhibits the reaction [mono-(2-ethylhexyl)phthalate results in increased expression of IFNL1 mRNA] (PMID 37611859)
- anacardic acid inhibits the reaction [mono-(2-ethylhexyl)phthalate results in increased expression of IFNL1 mRNA] (PMID 37611859)
- GW 6471 inhibits the reaction [mono-(2-ethylhexyl)phthalate results in increased expression of IFNL1 mRNA] (PMID 37611859)
- 2-chloro-5-nitrobenzanilide inhibits the reaction [mono-(2-ethylhexyl)phthalate results in increased expression of IFNL2 mRNA] (PMID 37611859)
- 5'-methylthioadenosine inhibits the reaction [mono-(2-ethylhexyl)phthalate results in increased expression of IFNL2 mRNA] (PMID 37611859)
- anacardic acid inhibits the reaction [mono-(2-ethylhexyl)phthalate results in increased expression of IFNL2 mRNA] (PMID 37611859)
- GW 6471 inhibits the reaction [mono-(2-ethylhexyl)phthalate results in increased expression of IFNL2 mRNA] (PMID 37611859)
- mono-(2-ethylhexyl)phthalate results in decreased expression of and results in increased methylation of IGFBP3 mRNA (PMID 36314267)
- [Diethylhexyl Phthalate results in increased abundance of mono-(2-ethylhexyl)phthalate] which results in increased methylation of IGSF9B gene (PMID 33872906)
- [mono-(2-ethylhexyl)phthalate co-treated with Troglitazone] results in increased secretion of IL1B protein (PMID 20453712)
- [Diethylhexyl Phthalate results in increased abundance of mono-(2-ethylhexyl)phthalate] which results in increased methylation of IL1F10 gene (PMID 33872906)
- 2-methyl-2H-pyrazole-3-carboxylic acid (2-methyl-4-o-tolylazophenyl)amide inhibits the reaction [mono-(2-ethylhexyl)phthalate promotes the reaction [Antigens, Dermatophagoides results in increased expression of IL33 mRNA]] (PMID 37545493)
- 2-methyl-2H-pyrazole-3-carboxylic acid (2-methyl-4-o-tolylazophenyl)amide inhibits the reaction [mono-(2-ethylhexyl)phthalate results in increased expression of IL33 mRNA] (PMID 37545493)
- 5'-methylthioadenosine inhibits the reaction [mono-(2-ethylhexyl)phthalate results in increased expression of IL33 mRNA] (PMID 37545493)
- anacardic acid inhibits the reaction [mono-(2-ethylhexyl)phthalate results in increased expression of IL33 mRNA] (PMID 37545493)
- Apigenin inhibits the reaction [mono-(2-ethylhexyl)phthalate results in increased expression of IL33 mRNA] (PMID 37545493)
- [Diethylhexyl Phthalate results in increased abundance of mono-(2-ethylhexyl)phthalate] which results in increased secretion of IL33 protein (PMID 37545493)
- kaempferol inhibits the reaction [mono-(2-ethylhexyl)phthalate results in increased expression of IL33 mRNA] (PMID 37545493)
- mono-(2-ethylhexyl)phthalate promotes the reaction [Antigens, Dermatophagoides results in increased expression of IL33 mRNA] (PMID 37545493)
- mono-(2-ethylhexyl)phthalate results in increased expression of and results in increased secretion of IL33 protein (PMID 37545493)
- [bisphenol A co-treated with mono-(2-ethylhexyl)phthalate co-treated with mono-benzyl phthalate co-treated with monobutyl phthalate] results in increased expression of IL6 mRNA (PMID 30398665)
- [Diethylhexyl Phthalate results in increased abundance of mono-(2-ethylhexyl)phthalate] which results in increased methylation of INHBA-AS1 gene (PMID 33872906)
- [Diethylhexyl Phthalate results in increased abundance of mono-(2-ethylhexyl)phthalate] which results in increased methylation of INPP5A gene (PMID 33872906)
- mono-(2-ethylhexyl)phthalate inhibits the reaction [INS protein results in increased abundance of Glycogen] (PMID 31228551)
- [mono-(2-ethylhexyl)phthalate results in decreased activity of INS protein] which results in decreased phosphorylation of IRS1 protein (PMID 31228551)
- RBP4 protein promotes the reaction [mono-(2-ethylhexyl)phthalate inhibits the reaction [INS protein results in increased abundance of Glycogen]] (PMID 31228551)
- RBP4 protein promotes the reaction [mono-(2-ethylhexyl)phthalate results in decreased activity of INS protein] (PMID 31228551)
- RBP4 protein promotes the reaction [[mono-(2-ethylhexyl)phthalate results in decreased activity of INS protein] which results in decreased phosphorylation of IRS1 protein] (PMID 31228551)
- [Diethylhexyl Phthalate results in increased abundance of mono-(2-ethylhexyl)phthalate] which results in increased methylation of IPO8 gene (PMID 33872906)
- [Diethylhexyl Phthalate results in increased abundance of mono-(2-ethylhexyl)phthalate] which results in increased methylation of IQSEC3 gene (PMID 33872906)
- IRF1 protein promotes the reaction [mono-(2-ethylhexyl)phthalate results in increased expression of YAP1 mRNA] (PMID 31351048)
- IRF1 protein promotes the reaction [mono-(2-ethylhexyl)phthalate results in increased expression of YAP1 protein] (PMID 31351048)
- RBP4 protein promotes the reaction [mono-(2-ethylhexyl)phthalate results in decreased phosphorylation of IRS1 protein] (PMID 31228551)
- [Diethylhexyl Phthalate results in increased abundance of mono-(2-ethylhexyl)phthalate] which results in increased methylation of IRX3 gene (PMID 33872906)
- [Diethylhexyl Phthalate results in increased abundance of mono-(2-ethylhexyl)phthalate] which results in decreased methylation of ISY1 promoter (PMID 33872906)
- [Diethylhexyl Phthalate results in increased abundance of mono-(2-ethylhexyl)phthalate] which results in increased methylation of ITPR2 gene (PMID 33872906)
- [Diethylhexyl Phthalate results in increased abundance of mono-(2-ethylhexyl)phthalate] which results in increased methylation of JAGN1 gene (PMID 33872906)
- [Diethylhexyl Phthalate results in increased abundance of mono-(2-ethylhexyl)phthalate] which results in decreased methylation of JAK3 promoter (PMID 37093692)
- [Diethylhexyl Phthalate results in increased abundance of mono-(2-ethylhexyl)phthalate] which results in increased expression of JAK3 mRNA (PMID 37093692)
- [Diethylhexyl Phthalate results in increased abundance of mono-(2-ethylhexyl)phthalate] which results in increased methylation of JPH3 gene (PMID 33872906)
- [Diethylhexyl Phthalate results in increased abundance of mono-(2-ethylhexyl)phthalate] which results in decreased methylation of KCNB2 promoter (PMID 33872906)
- [Diethylhexyl Phthalate results in increased abundance of mono-(2-ethylhexyl)phthalate] which results in increased methylation of KIF25 gene (PMID 33872906)
- [Diethylhexyl Phthalate results in increased abundance of mono-(2-ethylhexyl)phthalate] which results in decreased methylation of KIRREL promoter (PMID 33872906)
- [mono-(2-ethylhexyl)phthalate co-treated with Androgens deficiency] results in increased expression of KLK3 (PMID 26710974)
- LATS1 protein inhibits the reaction [mono-(2-ethylhexyl)phthalate results in increased stability of YAP1 protein] (PMID 31351048)
- [Diethylhexyl Phthalate results in increased abundance of mono-(2-ethylhexyl)phthalate] which results in increased methylation of LBX1-AS1 gene (PMID 33872906)
- L 709049 inhibits the reaction [mono-(2-ethylhexyl)phthalate results in increased secretion of LDHA protein] (PMID 33159713)
- [Diethylhexyl Phthalate results in increased abundance of mono-(2-ethylhexyl)phthalate] which results in increased methylation of LEFTY1 gene (PMID 33872906)
- [Diethylhexyl Phthalate results in increased abundance of mono-(2-ethylhexyl)phthalate] which results in increased methylation of LINC01091 gene (PMID 33872906)
- [Diethylhexyl Phthalate results in increased abundance of mono-(2-ethylhexyl)phthalate] which results in increased methylation of LINC01235 gene (PMID 33872906)
- [Diethylhexyl Phthalate results in increased abundance of mono-(2-ethylhexyl)phthalate] which results in decreased methylation of LMF1 gene (PMID 33872906)
- [Diethylhexyl Phthalate results in increased abundance of mono-(2-ethylhexyl)phthalate] which results in increased methylation of LMF1 gene (PMID 33872906)
- [Diethylhexyl Phthalate results in increased abundance of mono-(2-ethylhexyl)phthalate] which results in decreased methylation of LMTK2 promoter (PMID 33872906)
- [Endocrine Disruptors results in increased abundance of mono-(2-ethylhexyl)phthalate] which affects the methylation of LOXL3 gene (PMID 32916427)
- [Diethylhexyl Phthalate results in increased abundance of mono-(2-ethylhexyl)phthalate] which results in increased methylation of LPHN2 gene (PMID 33872906)
- [Diethylhexyl Phthalate results in increased abundance of mono-(2-ethylhexyl)phthalate] which results in decreased methylation of LPP gene (PMID 33872906)
- [Diethylhexyl Phthalate results in increased abundance of mono-(2-ethylhexyl)phthalate] which results in decreased methylation of LPP promoter (PMID 33872906)
- RAP1A protein promotes the reaction [mono-(2-ethylhexyl)phthalate results in increased expression of MAP1LC3B mRNA] (PMID 38522500)
- RAP1A protein promotes the reaction [mono-(2-ethylhexyl)phthalate results in increased expression of MAP1LC3B protein] (PMID 38522500)
- Zinc inhibits the reaction [mono-(2-ethylhexyl)phthalate results in decreased phosphorylation of MAP2K1 protein] (PMID 35841924)
- Zinc inhibits the reaction [mono-(2-ethylhexyl)phthalate results in decreased phosphorylation of MAP2K2 protein] (PMID 35841924)
- [Diethylhexyl Phthalate results in increased abundance of mono-(2-ethylhexyl)phthalate] which results in increased methylation of MAP2K6 gene (PMID 33872906)
- [Diethylhexyl Phthalate results in increased abundance of mono-(2-ethylhexyl)phthalate] which results in increased methylation of MAP3K3 gene (PMID 33872906)
- MAP4K4 protein affects the reaction [mono-(2-ethylhexyl)phthalate affects the localization of RELB protein] (PMID 26751383)
- MAP4K4 protein affects the reaction [mono-(2-ethylhexyl)phthalate results in increased expression of PTGS2 mRNA] (PMID 26751383)
- [bisphenol A co-treated with mono-(2-ethylhexyl)phthalate] results in increased phosphorylation of MAPK1 protein (PMID 34910997)
- Zinc inhibits the reaction [mono-(2-ethylhexyl)phthalate results in decreased phosphorylation of MAPK1 protein] (PMID 35841924)
- [bisphenol A co-treated with mono-(2-ethylhexyl)phthalate] results in increased phosphorylation of MAPK3 protein (PMID 34910997)
- Zinc inhibits the reaction [mono-(2-ethylhexyl)phthalate results in decreased phosphorylation of MAPK3 protein] (PMID 35841924)
- mono-(2-ethylhexyl)phthalate promotes the reaction [PPARA protein binds to MED1 protein] (PMID 20123618)
- [Diethylhexyl Phthalate results in increased abundance of mono-(2-ethylhexyl)phthalate] which results in increased methylation of METTL15 gene (PMID 33872906)
- Acetylcysteine inhibits the reaction [[mono-(2-ethylhexyl)phthalate co-treated with Carbonyl Cyanide m-Chlorophenyl Hydrazone] results in increased degradation of MFN1 protein] (PMID 33161305)
- [mono-(2-ethylhexyl)phthalate co-treated with Carbonyl Cyanide m-Chlorophenyl Hydrazone] results in increased degradation of MFN1 protein (PMID 33161305)
- PINK1 protein promotes the reaction [PRKN protein promotes the reaction [[mono-(2-ethylhexyl)phthalate co-treated with Carbonyl Cyanide m-Chlorophenyl Hydrazone] results in increased degradation of MFN1 protein]] (PMID 33161305)
- PRKN protein promotes the reaction [[mono-(2-ethylhexyl)phthalate co-treated with Carbonyl Cyanide m-Chlorophenyl Hydrazone] results in increased degradation of MFN1 protein] (PMID 33161305)
- Acetylcysteine inhibits the reaction [[mono-(2-ethylhexyl)phthalate co-treated with Carbonyl Cyanide m-Chlorophenyl Hydrazone] results in increased degradation of MFN2 protein] (PMID 33161305)
- [mono-(2-ethylhexyl)phthalate co-treated with Carbonyl Cyanide m-Chlorophenyl Hydrazone] results in increased degradation of MFN2 protein (PMID 33161305)
- PINK1 protein promotes the reaction [PRKN protein promotes the reaction [[mono-(2-ethylhexyl)phthalate co-treated with Carbonyl Cyanide m-Chlorophenyl Hydrazone] results in increased degradation of MFN2 protein]] (PMID 33161305)
- PRKN protein promotes the reaction [[mono-(2-ethylhexyl)phthalate co-treated with Carbonyl Cyanide m-Chlorophenyl Hydrazone] results in increased degradation of MFN2 protein] (PMID 33161305)
- [Diethylhexyl Phthalate results in increased abundance of mono-(2-ethylhexyl)phthalate] which results in decreased methylation of MGEA5 promoter (PMID 33872906)
